EC 4.1.1.37: uroporphyrinogen decarboxylase (BRENDA) (part 2 of 2)
Reaction: uroporphyrinogen III = Coproporphyrinogen III + 4 CO2

Phillips, J.D.; Whitby, F.G.; Kushner, J.P.; Hill, C.P. Structural basis for tetrapyrrole coordination by uroporphyrinogen decarboxylase (2003), EMBO J., 22, 6225-6233.
Organisms: Homo sapiens
Protein: UROD (P06132) (human)
Natural substrates and products: Uroporphyrinogen III -> Coproporphyrinogen III + 4 CO2 (tetrapyrrole coordination, fifth step in the heme biosynthetic pathway)
Substrates and products: Uroporphyrinogen III -> Coproporphyrinogen III + 4 CO2
Variants: D86 (site-directed mutagenesis); D86E (site-directed mutagenesis); D86G (site-directed mutagenesis); Y164F (site-directed mutagenesis)
Crystal structure: crystallized in complex with coproporphyrinogen by sitting drop vapor diffusion, crystals belong to space group P3(1)21, unit cell dimensions a : b :102.9 A, c : 74.5 A
Cloning: expressed in Escherichia coli BL21-pLysS
Names used: URO-D; uroporphyrinogen decarboxylase

Christiansen, L.; Ged, C.; Hombrados, I.; Brons-Poulsen, J.; Fontanellas, A.; de Verneuil, H.; Horder, M.; Petersen, N.E. Screening for mutations in the uroporphyrinogen decarboxylase gene using denaturing gradient gel electrophoresis. Identification and characterization of six novel mutations associated with familial PCT (1999), Hum. Mutat., 14, 222-232.
Organisms: Homo sapiens
Protein: human
Natural substrates and products: Uroporphyrinogen III -> Coproporphyrinogen III + 4 CO2 (fifth step in heme biosynthetic pathway, four sequential decarboxylation reactions)
Substrates and products: Uroporphyrinogen III -> Coproporphyrinogen III + 4 CO2
Variants: C705A (site-directed mutagenesis); F229L (site-directed mutagenesis); M01T (site-directed mutagenesis); M324T (site-directed mutagenesis); T20C (site-directed mutagenesis); T989C (site-directed mutagenesis)
Thermal stability: 60 °C
Application: medicine (malfunction of UROD is associated with porphyria cutanea tarda and hepatoerythropoietic porphyria, denaturing gradient gel electrophoresis technique DGGE assay presents genetic diagnosis method for screening patients from previously uncharacterized families, differential diagnosis between familial and sporadic cases of PCT)
Names used: UroD; uroporphyrinogen decarboxylase

Chaufan, G.; Rios de Molina, M.C.; San Martin de Viale, L.C. How does hexachlorobenzene treatment affect liver uroporphyrinogen decarboxylase? (2001), Int. J. Biochem. Cell Biol., 33, 621-630.
Organisms: Rattus norvegicus
Protein: rat, female Wistar
Natural substrates and products: Uroporphyrinogen III -> Coproporphyrinogen III + 4 CO2
Metals and ions: Zn2+ does not affect enzyme activity
Inhibitors (-): 2-mercaptoethanol; Cd2+; Cu2+; Fe2+; Hg2+; neither DTT or GSH affects enzyme activity significantly; Pb2+
Molecular weight: 65000 Da (Western blot)
pH optimum: 6.8
pH range: 6-8
Temperature range: 28-74 °C (activity increases up to 50°C and decreases sharply at 74°C)
Names used: Porphyrinogen carboxy-lyase; UroD; UROD protein; uroporphyrinogen decarboxylase

Martins, B.M.; Grimm, B.; Mock, H.P.; Huber, R.; Messerschmidt, A. Crystal structure and substrate binding modeling of the uroporphyrinogen-III decarboxylase from Nicotiana tabacum. Implications for the catalytic mechanism (2001), J. Biol. Chem., 276, 44108-44116.
Organisms: Nicotiana tabacum
Protein: tobacco
Natural substrates and products: uroporphyrinogen-III -> coproporphyrinogen-III + CO2 (first branching point of the ubiquitous tetrapyrrole biosynthetic pathway, chlorophyll and heme biosynthesis)
Substrates and products: uroporphyrinogen-III -> coproporphyrinogen-III + CO2
Subunits: dimer
Crystal structure: hanging drop vapor diffusion method, space group P622,unit cell constants a : b : 158.44 A, c : 67.68 A
Names used: tobacco UROD; uro-III decarboxylase; UroD; uroporphyrinogen-III decarboxylase

Jones, M.A.; Taneja, M.; Xu, Y.; Chung, W.; Stob, C.M.; Lash, T.D. An effective chromatographic separation of chicken red blood cell coproporphyrinogen oxidase and uroporphyrinogen decarboxylase, two enzymes in heme biosynthesis (2004), Bioorg. Med. Chem. Lett., 14, 5559-5564.
Organisms: Gallus gallus
Natural substrates and products: the enzyme is involved in heme biosynthesis
Source tissue: erythrocyte
Purification: substrate ligand column is developed by covalently linking coproporphyrin-III to a Sepharose resin. The ligand-resin chromatography step rapidly separates coproporphyrinogen oxidase from uroporphyrinogen decarboxylase

Nezamzadeh, R.; Seubert, A.; Pohlenz, J.; Brenig, B. Identification of a mutation in the ovine uroporphyrinogen decarboxylase (UROD) gene associated with a type of porphyria (2005), Anim. Genet., 36, 297-302.
Organisms: Ovis aries
Names used: UroD
Organism: German backface sheep, mutation L131P is associated with a type pf porphyria

Poblete-Gutierrez, P.; Mendez, M.; Wiederholt, T.; Merk, H.F.; Fontanellas, A.; Wolff, C.; Frank, J. The molecular basis of porphyria cutanea tarda in Chile: identification and functional characterization of mutations in the uroporphyrinogen decarboxylase gene (2004), Exp. Dermatol., 13, 372-379.
Organisms: Homo sapiens
Natural substrates and products: porphyria cutanea tarda results from a decreased activity of uroporphyrinogen decarboxylase, the fifth enzyme in heme biosynthesis. The frequency of familial porphyria cutanea tarda in Chile is approximately 50%

Chaufan, G.; Corvi, M.M.; San Martin de Viale, L.C.; Cardenas, M.L.; Rios de Molina Mdel, C. Abnormal kinetic behavior of uroporphyrinogen decarboxylase obtained from rats with hexachlorobenzene-induced porphyria (2005), J. Biochem. Mol. Toxicol., 19, 19-24.
Organisms: Rattus norvegicus
Protein: normal animals and animals with hexachlorobenzene-induced porphyria
Natural substrates and products: Uroporphyrinogen III -> Coproporphyrinogen III + 4 CO2 (the enzyme functions in the heme biosynthetic pathway, catalyzing the decarboxylation of the four acetate groups of uroporphyrinogen to form coproporphyrinogen)
Substrates and products: Uroporphyrinogen III -> Coproporphyrinogen III + 4 CO2 (with the enzyme from normal animals, uroporphyrinogen and pentacarboxy-porphyrinogen react at the same active site, i.e. the first and fourth decarboxylation occur at the same site. In animals with hexachlorobenzene-induced porphyria the two reactions occur at functionally different sites, but with cross-inhibition. This suggests that hexachlorobenzene causes the two active sites to become nonequivalent and functionally different)
Source tissue: liver

Christiansen, L.; Brons-Poulsen, J.; Horder, M.; Brock, A.; Petersen, N.E. Expression and characterization of six clinically relevant uroporphyrinogen decarboxylase gene mutations (2005), Scand. J. Clin. Lab. Invest., 65, 227-235.
Organisms: Homo sapiens
Protein: Danish patients with familial porphyria cutanea tarda
Substrates and products: 5-COOH-porphyrinogen I -> ?
Variants: A80S (less than 12% of the specific activity of wild-type enzyme, Q38R-glutathione S-transferase fusion protein); Q206X (inactive mutant, Q38R-glutathione S-transferase fusion protein); Q38R (less than 0.2% of the specific activity of wild-type enzyme, Q38R-glutathione S-transferase fusion protein); T160I (3.4% of the specific activity of wild-type enzyme, Q38R-glutathione S-transferase fusion protein)
Cloning: wild-type enzyme and mutants causing porphyria cutanea tarda, expression in Escherichia coli BL-21
Purification: wild-type and mutant enzymes
Names used: UroD

Juarez, A.B.; Aldonatti, C.; Vigna, M.S.; Rios de Molina, M.d.e.l.C. Studies on uroporphyrinogen decarboxylase from Chlorella kessleri (Trebouxiophyceae, Chlorophyta) (2007), Can. J. Microbiol., 53, 303-312.
Organisms: Parachlorella kessleri
Reaction and mechanism: uroporphyrinogen III = coproporphyrinogen III + 4 CO2 (the decarboxylation of uroporphyrinogen occurs in two stages, via 7 COOH and then 6 and 5 COOH intermediates, with the decarboxylation of the 7 COOH compound being the rate-limiting step for the reaction)
Substrates and products: Uroporphyrinogen III -> Coproporphyrinogen III + 4 CO2
KM: 0.0032 mM for uroporphyrinogen III
Subunits: dimer (gel filtration)
Molecular weight: 60000 Da (SDS-PAGE, monomer); 90000 Da (SDS-PAGE, active dimeric form)
pH optimum: 6-6.5
Thermal stability: 45 °C (activity increases up to 45°C); 65 °C (activity decreases sharply at 65°C)
Storage: -20°C, in 30-70% ammonium saturation fraction, 2 weeks, remains stable; -20°C, in 30-70% ammonium saturation fraction, 8 weeks, 50% loss of activity; -20°C, unprecipitated protein, 2 weeks, 36% loss of activity
Purification: partial, Superdex 75 gel filtration
Names used: UroD

Fan, J.; Liu, Q.; Hao, Q.; Teng, M.; Niu, L. Crystal structure of uroporphyrinogen decarboxylase from Bacillus subtilis (2007), J. Bacteriol., 189, 3573-3580.
Organisms: Bacillus subtilis
Substrates and products: Uroporphyrinogen III -> Coproporphyrinogen III + 4 CO2
Subunits: homodimer (2 * 40500, dynamic light scattering)
Molecular weight: 40500 Da (2 * 40500, dynamic light scattering); 80000 Da (SDS-PAGE); 81000 Da (dynamic light scattering); 83590 Da (calculated from His-tagged amino acid sequence)
Crystal structure: hanging drop vapour diffusion with 25% polyethylene glycol-monomethyl ether 2000 and 160 mM sodium acetate in 100 mM citrate, pH 5.6, at 20°C
Cloning: expressed in Escherichia coli BL21(DE3) cells
Purification: Ni-nitriloacetic acid column chromatography
Names used: UroD

Phillips, J.D.; Bergonia, H.A.; Reilly, C.A.; Franklin, M.R.; Kushner, J.P. A porphomethene inhibitor of uroporphyrinogen decarboxylase causes porphyria cutanea tarda (2007), Proc. Natl. Acad. Sci. USA, 104, 5079-5084.
Organisms: Homo sapiens, Mus musculus
Substrates and products: Uroporphyrinogen III -> Coproporphyrinogen III + 4 CO2 [Mus musculus, Homo sapiens]
Inhibitors (-): porphomethene (competitive inhibitor) [Homo sapiens, Mus musculus]
Localisation: cytosol [Mus musculus, Homo sapiens]
Source tissue: liver [Mus musculus, Homo sapiens]
Names used: URO-D [Mus musculus, Homo sapiens]

Cunha, L.; Kuti, M.; Bishop, D.F.; Mezei, M.; Zeng, L.; Zhou, M.M.; Desnick, R.J. Human uroporphyrinogen III synthase: NMR-based mapping of the active site (2007), Proteins, 71, 855-873.
Organisms: Homo sapiens
Substrates and products: uroporphyrinogen I -> coproporphyrinogen I + 4 CO2
Specific activity: 0.75 µmol/min/mg (crude enzyme, at 37°C); 7.6 µmol/min/mg (purified enzyme, at 37°C)
Molecular weight: 41070 Da (mass spectrometry); 41070 Da (calculated from amino acid sequence)
pH range: 5-8 (in 0.2 M KH2PO4, 0.1 mM dithiothreitol)
Cloning: expressed in Escherichia coli strain Top10
Purification: IMAC column chromatography, Mono Q column chromatography, and Superdex 70 gel filtration
Names used: Uro-decarboxylase; uroporphyrinogen-decarboxylase

Wang, Y.; Gatti, P.; Sadilek, M.; Scott, C.R.; Turecek, F.; Gelb, M.H. Direct assay of enzymes in heme biosynthesis for the detection of porphyrias by tandem mass spectrometry. Uroporphyrinogen decarboxylase and coproporphyrinogen III oxidase (2008), Anal. Chem., 80, 2599-2605.
Organisms: Homo sapiens
Substrates and products: heptaporphyrinogen III -> hexaporphyrinogen III + CO2 (formation of the stepwise decarboxylation products, hepta-, hexa-, penta-, and coproporphyrinogen III); hexaporphyrinogen III -> pentaporphyrinogen III + CO2 (formation of the stepwise decarboxylation products, hepta-, hexa-, penta-, and coproporphyrinogen III); uroporphyrinogen I -> coproporphyrinogen I + 4 CO2 (formation of the stepwise decarboxylation products, hepta-, hexa-, penta-, and coproporphyrinogen I); Uroporphyrinogen III -> Coproporphyrinogen III + 4 CO2; uroporphyrinogen III -> heptaporphyrinogen III + CO2 (formation of the stepwise decarboxylation products, hepta-, hexa-, penta-, and coproporphyrinogen III)
Localisation: cytosol
Source tissue: erythrocyte
Names used: UroD

Saito, M.; Watanabe, S.; Yoshikawa, H.; Nakamoto, H. Interaction of the molecular chaperone HtpG with uroporphyrinogen decarboxylase in the cyanobacterium Synechococcus elongatus PCC 7942 (2008), Biosci. Biotechnol. Biochem., 72, 1394-1397.
Organisms: Synechococcus elongatus
Protein: strain PCC 7942
Substrates and products: Uroporphyrinogen III -> Coproporphyrinogen III + 4 CO2
Inhibitors (-): HtpG (suppresses HemE activity at 0.25 nmol or 1.25 nmol)
Subunits: homodimer (gel filtration)
Molecular weight: 64000 Da (SDS-PAGE)
Thermal stability: 45 °C (the HemE dimer is stable up to 45°C)
Cloning: expressed in Escherichia coli
Purification: Ni-NTA column chromatography

Remenyik, E.; Lecha, M.; Badenas, C.; Koszo, F.; Vass, V.; Herrero, C.; Varga, V.; Emri, G.; Balogh, A.; Horkay, I. Childhood-onset mild cutaneous porphyria with compound heterozygotic mutations in the uroporphyrinogen decarboxylase gene (2008), Clin. Exp. Dermatol., 33, 602-605.
Organisms: Homo sapiens
Substrates and products: Uroporphyrinogen III -> Coproporphyrinogen III + 4 CO2
Source tissue: erythrocyte
Variants: M1V/P235S (the mutation is associated with UROD deficiency)
Names used: UROD1; uroporphyrinogen decarboxylase 1

Cribier, B.; Chiaverini, C.; Dali-Youcef, N.; Schmitt, M.; Grima, M.; Hirth, C.; Lacour, J.P.; Chosidow, O. Porphyria cutanea tarda, hepatitis C, uroporphyrinogen decarboxylase and mutations of HFE gene. A case-control study (2009), Dermatology, 218, 15-21.
Organisms: Homo sapiens
Substrates and products: uroporphyrinogen I -> coproporphyrinogen I + 4 CO2
Application: medicine (a low erythrocytic UROD may be a predisposing factor for porphyria cutanea tarda)
Names used: UroD

Nagaraj, V.A.; Arumugam, R.; Chandra, N.R.; Prasad, D.; Rangarajan, P.N.; Padmanaban, G. Localisation of Plasmodium falciparum uroporphyrinogen III decarboxylase of the heme-biosynthetic pathway in the apicoplast and characterisation of its catalytic properties (2008), Int. J. Parasitol., 39, 559-568.
Organisms: Homo sapiens, Plasmodium falciparum
Substrates and products: uroporphyrinogen I -> coproporphyrinogen I + 4 CO2 [Homo sapiens, Plasmodium falciparum]; Uroporphyrinogen III -> Coproporphyrinogen III + 4 CO2 [Homo sapiens, Plasmodium falciparum]
Activators (+): beta-mercaptoethanol (absolute requirement for activity) [Plasmodium falciparum]; dithiothreitol (absolute requirement for activity) [Plasmodium falciparum]
Inhibitors (-): Hg2+ [Plasmodium falciparum]
KM: 0.00072 mM for uroporphyrinogen III (native enzyme) [Homo sapiens]; 0.0087 mM for uroporphyrinogen III (recombinant enzyme) [Plasmodium falciparum]; 0.0109 mM for Uroporphyrinogen I (recombinant enzyme) [Plasmodium falciparum]
Localisation: apicoplast [Plasmodium falciparum]
Source tissue: erythrocyte [Homo sapiens]
Variants: K150T (the mutation does not have a significant effect on Vmax, but decreases Km by 25%) [Plasmodium falciparum]; K150T/K219E (the Km of the double mutant decreases by around 40%) [Plasmodium falciparum]; K150T/K219E/K277P (the mutant shows no significant change in Km, but the Vmax increases by 3.7fold) [Plasmodium falciparum]; K277P (the mutant decreases Km by 40%) [Plasmodium falciparum]
Subunits: dimer (Superdex-G200 gel filtration) [Homo sapiens, Plasmodium falciparum]
Molecular weight: 41000 Da (SDS-PAGE) [Homo sapiens]; 43000 Da (SDS-PAGE) [Plasmodium falciparum]
pH optimum: 7 (pH optimum around 7, recombinant enzyme) [Plasmodium falciparum]
Temperature optimum: 37 °C (recombinant enzyme) [Plasmodium falciparum]
pI: 8.4 (calculated from amino acid sequence) [Plasmodium falciparum]
Stability: recombinant enzymes are catalytically less efficient compared with the host enzyme [Plasmodium falciparum]
Storage: -20°C or 4°C, 50 mM sodium phosphate buffer, pH 7.5, containing 300 mM imidazole, 1% Triton X-100, 50 mM NaCl, and 10% glycerol, more than a week, significant loss in activity [Plasmodium falciparum]
Cloning: native enzyme and N-terminally truncated UROD are expressed in Escherichia coli Rosetta2(DE3)pLysS cells [Plasmodium falciparum]
Purification: Ni-NTA column chromatography [Homo sapiens, Plasmodium falciparum]
Names used: UroD [Homo sapiens, Plasmodium falciparum]

Lewis, C.A.; Wolfenden, R. Uroporphyrinogen decarboxylation as a benchmark for the catalytic proficiency of enzymes (2008), Proc. Natl. Acad. Sci. USA, 105, 17328-17333.
Organisms: Homo sapiens
Protein: UROD (P06132)
Substrates and products: Uroporphyrinogen III -> Coproporphyrinogen III + 4 CO2
Names used: UroD

Bergonia, H.A.; Phillips, J.D.; Kushner, J.P. Reduction of porphyrins to porphyrinogens with palladium on carbon (2009), Anal. Biochem., 384, 74-78.
Organisms: Homo sapiens
Protein: UROD (P06132)
Natural substrates and products: uroporphyrinogen-III -> coproporphyrinogen-III + 4 CO2
Substrates and products: uroporphyrinogen-III -> coproporphyrinogen-III + 4 CO2 (use of Pd/C and hydrogen in reducing uroporphyrin to uroporphyrinogen for use as a substrate for uroporphyrinogen decarboxylase activity assay)
Names used: UroD; uroporphyrinogen decarboxylase

Warby, C.A.; Phillips, J.D.; Bergonia, H.A.; Whitby, F.G.; Hill, C.P.; Kushner, J.P. Structural and kinetic characterization of mutant human uroporphyrinogen decarboxylases (2009), Cell. Mol. Biol. (Noisy-le-grand), 55, 40-45.
Organisms: Homo sapiens
Protein: UROD (P06132)
Natural substrates and products: uroporphyrinogen-III -> coproporphyrinogen-III + 4 CO2
Substrates and products: uroporphyrinogen-I -> coproporphyrinogen-I + 4 CO2
KM: 0.0108 mM for uroporphyrinogen-III (recombinant wild-type); 0.0144 mM for uroporphyrinogen-III (recombinant mutant K297N); 0.0148 mM for uroporphyrinogen-III (recombinant mutant G318R); 0.0277 mM for uroporphyrinogen-I (recombinant mutant G318R); 0.033 mM for uroporphyrinogen-I (recombinant mutant K297N); 0.0381 mM for uroporphyrinogen-I (recombinant wild-type)
kcat: 0.102 s-1 for uroporphyrinogen-I (recombinant mutant G318R); 0.104 s-1 for uroporphyrinogen-I (recombinant mutant K297N); 0.124 s-1 for uroporphyrinogen-I (recombinant wild-type); 0.317 s-1 for uroporphyrinogen-III (recombinant wild-type); 0.361 s-1 for uroporphyrinogen-III (recombinant mutant K297N); 0.425 s-1 for uroporphyrinogen-III (recombinant mutant G318R)
Specific activity: recombinat mutant G318R substrate uroporphyrinogen-I 60.9 percent of recombinant wild-type; recombinat mutant G318R substrate uroporphyrinogen-III 76.2 percent of recombinant wild-type; recombinat mutant K297N substrate uroporphyrinogen-I 63.1 percent of recombinant wild-type; recombinat mutant K297N substrate uroporphyrinogen-III 73.7 percent of recombinant wild-type; subnormal uroporphyrinogen decarboxylase activity results in accumulation and urinary excretion of uroporphyrin and heptacarboxyl porphyrin
Source tissue: hepatocyte
Variants: D306Y (mutation results in an insoluble recombinant protein); G318R (little effect on the structure or activity of recombinant uroporphyrinogen decarboxylase, but the protein displays reduced stability in vitro); K297N (little effect on the structure or activity of recombinant uroporphyrinogen decarboxylase, but the protein displays reduced stability in vitro)
Crystal structure: recombinant mutant proteins K297N and G318R
Cloning: uroporphyrinogen decarboxylase mutations G318R, D306Y and K297N
Names used: UroD; uroporphyrinogen decarboxylase

Aarsand, A.K.; Boman, H.; Sandberg, S. Familial and sporadic porphyria cutanea tarda: characterization and diagnostic strategies (2009), Clin. Chem., 55, 795-803.
Organisms: Homo sapiens
Source tissue: erythrocyte
Application: diagnostics (uroporphyrinogen decarboxylase activity has a high diagnostic accuracy for differentiating the 2 Porphyria cutanea tarda types, the sporadic (sPCT) and familial (fPCT) forms, which are generally clinically indistinguishable, a model that takes into account both clinical information and laboratory test results can be used to predict fPCT)
Names used: UroD; uroporphyrinogen decarboxylase

Badenas, C.; To-Figueras, J.; Phillips, J.D.; Warby, C.A.; Munoz, C.; Herrero, C. Identification and characterization of novel uroporphyrinogen decarboxylase gene mutations in a large series of porphyria cutanea tarda patients and relatives (2009), Clin. Genet., 75, 346-353.
Organisms: Homo sapiens
Protein: UROD (P06132)
Natural substrates and products: uroporphyrinogen-III -> coproporphyrinogen-III + 4 CO2
Substrates and products: pentacarboxylic porphyrinogen I -> coproporphyrinogen-I + 4 CO2; uroporphyrinogen-I -> coproporphyrinogen-I + 4 CO2
Specific activity: recombinant mutant A22V substrate uroporphyrinogen-I, 62.6% of recombinant wild-type activity; recombinant mutant A22V substrate uroporphyrinogen-III, 73.2% of recombinant wild-type activity; recombinant mutant F84I substrate uroporphyrinogen-I, 1.7% of recombinant wild-type activity; recombinant mutant F84I substrate uroporphyrinogen-III, 2.3% of recombinant wild-type activity; recombinant mutant T141I substrate uroporphyrinogen-I, 21.3% of recombinant wild-type activity; recombinant mutant T141I substrate uroporphyrinogen-III, 26.7% of recombinant wild-type activity; recombinant mutant Y182C substrate uroporphyrinogen-I, 40.0% of recombinant wild-type activity; recombinant mutant Y182C substrate uroporphyrinogen-III, 65.2% of recombinant wild-type activity
Source tissue: erythrocyte
Variants: A22V (soluble but reduced catalytic activity); D79N (misfolded protein that is trafficked to inclusion bodies); F84I (soluble but reduced catalytic activity); M1I (the absence of an initial methionine codon within the messenger RNA (mRNA) Kozac consensus sequence is predicted to lead to a loss of translation from the mutant allele); 5del10, this may yield a truncated protein of 115 amino acids or nonsense-mediated mRNA decay; P150L (misfolded protein that is trafficked to inclusion bodies); Q116X (this may yield a truncated protein of 115 amino acids or nonsense-mediated mRNA decay); T141I (soluble but reduced catalytic activity); Y182C (soluble but reduced catalytic activity)
Molecular weight: 42000 Da (SDS-PAGE)
Cloning: expression in Escherichia coli
Purification: Ni-NTA column
Names used: UroD; uroporphyrinogen decarboxylase

Phillips, J.D.; Warby, C.A.; Whitby, F.G.; Kushner, J.P.; Hill, C.P. Substrate shuttling between active sites of uroporphyrinogen decarboxylase is not required to generate coproporphyrinogen (2009), J. Mol. Biol., 389, 306-314.
Organisms: Homo sapiens
Protein: UROD (P06132)
Natural substrates and products: uroporphyrinogen-III -> coproporphyrinogen-III + 4 CO2
Substrates and products: uroporphyrinogen-I -> coproporphyrinogen-I + 4 CO2
Variants: F217Y (recombinant mutant of the single chain of both modules substrate uroporphyrinogen-I, 2.5% of recombinant wild-type); F217Y (recombinant mutant of the single chain of both modules substrate uroporphyrinogen-III, 14.5% of recombinant wild-type); F217Y (recombinant mutant of the single chain of the first module substrate uroporphyrinogen-I, 41.3% of recombinant wild-type); F217Y (recombinant mutant of the single chain of the first module substrate uroporphyrinogen-II, 50.9% of recombinant wild-type); F217Y (recombinant mutant of the single chain of the second module substrate uroporphyrinogen-I, 46.2% of recombinant wild-type); F217Y (recombinant mutant of the single chain of the second module substrate uroporphyrinogen-III, 52.7% of recombinant wild-type); F217Y (recombinant mutant substrate uroporphyrinogen-I, 2.6% of recombinant wild-type); construction of a single-chain protein (single-chain URO-D) in which the two subunits are connected by a flexible linker. The crystal structure of this protein is shown to be superimposable with wild-type activity and to have comparable catalytic activity; variants of the linked dimer in which either of the active sites is inactivated by site-directed mutagenesis maintained approximately half of the wildtype catalytic activity, all four decarboxylations can be catalyzed at a single active site and shuttling of intermediates between active sites of the uroporphyrinogen decarboxylase dimer is not required; Y164G (recombinant mutant of the single chain of the first module substrate uroporphyrinogen-I, 13.2% of recombinant wild-type); Y164G (recombinant mutant substrate uroporphyrinogen-I, 8.1% of recombinant wild-type)
Subunits: dimer (SDS-PAGE, the dimeric structure of uroporphyrinogen decarboxylase is required to achieve conformational stability and to create a large active-site cleft)
Molecular weight: 42000 Da (SDS-PAGE native URO-D protein); 84000 Da (SDS-PAGE scURO-D-protein); 86000 Da (analytical ultracentrifugation scURO-D)
Crystal structure: modified enzyme single-chain URO-D crystals are isomorphous with wild-type uroporphyrinogen decarboxylase crystals
Cloning: expression in Escherichia coli as His-tagged enzyme
Names used: URO-D; uroporphyrinogen decarboxylase

Ryali, M.E.; Whittier, W.L. Bullous skin lesions in a patient undergoing chronic hemodialysis (2010), Semin. Dial., 23, 83-87.
Organisms: Homo sapiens
Application: medicine (the clinical manifestations of Porphyria cutanea tarda in dialysis patients can be a result of reduced activity of uroporphyrinogen decarboxylase in addition to the accumulation of photosensitive by-products resulting from a lack of an effective means of excretion)
Names used: URO-D; uroporphyrinogen decarboxylase

To-Figueras, J.; Phillips, J.; Gonzalez-Lopez, J.M.; Badenas, C.; Madrigal, I.; Gonzalez-Romaris, E.M.; Ramos, C.; Aguirre, J.M.; Herrero, C. Hepatoerythropoietic porphyria due to a novel mutation in the uroporphyrinogen decarboxylase gene (2011), Br. J. Dermatol., 165, 499-505.
Organisms: Homo sapiens
Substrates and products: uroporphyrinogen I -> coproporphyrinogen I + 4 CO2; Uroporphyrinogen III -> Coproporphyrinogen III + 4 CO2
Function: malfunction (hepatoerythropoietic porphyria results from a deficiency of uroporphyrinogen decarboxylase)
Source tissue: erythrocyte
Variants: G170D (the missense mutation is associated with hepatoerythropoietic porphyria and shows erythrocyte UROD activity of 42% of normal. The recombinant UROD protein shows a relative activity of 17% and 60% of wild type to uroporphyrinogen I and III respectively); G281E (the mutation is associated with hepatoerythropoietic porphyria)
Cloning: expressed in Escherichia coli Rosetta2 cells
Names used: UroD

Bushnell, E.A.; Erdtman, E.; Llano, J.; Eriksson, L.A.; Gauld, J.W. The first branching point in porphyrin biosynthesis: a systematic docking, molecular dynamics and quantum mechanical/molecular mechanical study of substrate binding and mechanism of uroporphyrinogen-III decarboxylase (2011), J. Comput. Chem., 32, 822-834.
Organisms: Homo sapiens
Substrates and products: Uroporphyrinogen III -> Coproporphyrinogen III + 4 CO2
Subunits: homodimer
Names used: UroD; uroporphyrinogen-III decarboxylase

Ito, E.; Yue, S.; Moriyama, E.H.; Hui, A.B.; Kim, I.; Shi, W.; Alajez, N.M.; Bhogal, N.; Li, G.; Datti, A.; Schimmer, A.D.; Wilson, B.C.; Liu, P.P.; Durocher, D.; Neel, B.G.; OSullivan, B.; Cummings, B.; Bristow, R.; Wrana, J.; Liu, F.F. Uroporphyrinogen decarboxylase is a radiosensitizing target for head and neck cancer (2011), Sci. Transl. Med., 3, 67ra7.
Organisms: Homo sapiens
Function: malfunction (UROD knockdown plus radiation induces caspase-mediated apoptosis and cell cycle arrest in head and neck cancer cells in vitro and suppresses the in vivo tumor-forming capacity of head and neck cancer cells, as well as delays the growth of established tumor xenografts in mice); metabolism (UROD is a key regulator of heme biosynthesis)
Expression: up-regulated (UROD is significantly overexpressed in head and neck cancer patient biopsies)
Application: medicine (uroporphyrinogen decarboxylase is a radiosensitizing target for head and neck cancer)
Names used: UroD

McDonagh, B.; Pedrajas, J.R.; Padilla, C.A.; Barcena, J.A. Thiol redox sensitivity of two key enzymes of heme biosynthesis and pentose phosphate pathways: uroporphyrinogen decarboxylase and transketolase (2013), Oxid. Med. Cell. Longev., 2013, 932472.
Organisms: Saccharomyces cerevisiae
Protein: HEM12 (P32347)
Natural substrates and products: Uroporphyrinogen III -> Coproporphyrinogen III + 4 CO2
Function: metabolism (uroporphyrinogen decarboxylase, Hem12p, is involved in the 5th step of heme biosynthesis in the cytosol, before biosynthesis is completed within mitochondria)
Post-translational modification: glutathionylation (Cys52 of the enzyme can be glutathionylated and subsequently deglutathionylated by Grx2p in vitro)
Names used: Hem12p

Yip, K.W.; Zhang, Z.; Sakemura-Nakatsugawa, N.; Huang, J.W.; Vu, N.M.; Chiang, Y.K.; Lin, C.L.; Kwan, J.Y.; Yue, S.; Jitkova, Y.; To, T.; Zahedi, P.; Pai, E.F.; Schimmer, A.D.; Lovell, J.F.; Sessler, J.L.; Liu, F.F. A porphodimethene chemical inhibitor of uroporphyrinogen decarboxylase (2014), PLoS ONE, 9, e89889.
Organisms: Homo sapiens
Protein: UROD (P06132)
Natural substrates and products: Uroporphyrinogen III -> Coproporphyrinogen III + 4 CO2
Inhibitors (-): not inhibited by acebutulol, naproxen, verapramil, and furosemide; PI-16
IC50: 0.0099 mM for PI-16 (in 0.1 M Tris, pH 7.7, 7.5 mM dithiothreitol, at 37°C`)
Function: malfunction (humans deficient in UROD present with porphyria cutanea tarda, a condition characterized by light-sensitive dermatitis, excretion of excess uroporphyrins, and associated hepatic porphyrin accumulation)
Cloning: expressed in Escherichia coli BL21-RIL(DE3) cells
Purification: Ni-NTA column chromatography and gel filtration
Names used: UroD